PROS1: innate immunity interactions
Curated in InnateDB. Organism: Homo sapiens.

Complex of 103 interactors (physical association). anti bait coimmunoprecipitation, peripheral blood, PMID 22278372
ZPBP2 interacts with PROS1 (physical association). anti tag coimmunoprecipitation, epithelial cell, embryonic kidney cell line, PMID 26186194